Reaction: diphthine-[translation elongation factor 2] (MNXM1089949) + methanol (MNXM729799) = diphthine methyl ester-[translation elongation factor 2] (MNXM1089950) + H2O (WATER)
Not balanced or not checked.

The same reaction in each source database:
- Rhea: diphthine methyl ester-[translation elongation factor 2] + H2O = diphthine-[translation elongation factor 2] + methanol + H(+)

Names: methylated diphthine methylhydrolase
EC numbers: 3.1.1.97 (methylated diphthine methylhydrolase)
Source identifiers: Rhea 42656
MetaNetX MNXR168201
